Reaction: (S)-reticuline,[reduced NADPH---hemoprotein reductase]:oxygen 1,2-oxidoreductase
KEGG reaction R03833

[Equation]
(S)-Reticuline + [Reduced NADPH---hemoprotein reductase] + Oxygen <=> 1,2-Dehydroreticuline + [Oxidized NADPH---hemoprotein reductase] + 2 H2O

[Compounds]
H2O (C00001, H2O)
Oxygen (C00007, O2)
(S)-Reticuline (C02105, C19H23NO4)
[Reduced NADPH---hemoprotein reductase] (C03024)
[Oxidized NADPH---hemoprotein reductase] (C03161)
1,2-Dehydroreticuline (C06167, C19H22NO4)

[Substrate-product pairs]
(S)-Reticuline / 1,2-Dehydroreticuline (RC01200)

[Pathways]
Isoquinoline alkaloid biosynthesis (map00950)
Metabolic pathways (map01100)
Biosynthesis of secondary metabolites (map01110)

[Modules]
Morphine biosynthesis, (S)-reticuline => morphine (M00944)

[Enzymes]
1,2-dehydroreticuline synthase (EC 1.14.19.54)

[Orthologs]
1,2-dehydroreticuline synthase/reductase (REPI, K22093)
